Type: synthetic organic, approved drug

Targets:
1. S1P1 receptor [S1PR1] (agonist; pEC50 8.2; human; PMID 25516790)
2. S1P1 receptor [S1PR1] (agonist; pEC50 9.2; human; PMID 31805144)
3. S1P4 receptor [S1PR4] (agonist; pEC50 6.8; human; PMID 12110609, 25516790)
4. S1P5 receptor [S1PR5] (agonist; pEC50 7.6; human; PMID 25516790)

Ligand: etrasimod